MNXR174034: 1-alkyl-2-acyl-sn-glycero-3-phosphocholine:1-organyl-2-lyso-sn-glycero-3-phospholipid acetyltransferase

Reaction: 1-Alkyl-sn-glycero-3-phosphocholines (MNXM343311) + a 1-organyl-2-acetyl-sn-glycero-3-phospholipid (MNXM741623) = Alkyl-acetyl-glycero-phosphocholines (MNXM491190) + a 1-organyl-2-lyso-sn-glycero-3-phospholipid (MNXM739314)
Not balanced or not checked.
Compounds:
- 1-Alkyl-sn-glycero-3-phosphocholines (MNXM343311; seedM:cpd21771), C9H21NO6P*, charge 0, SMILES [*]COC[C@@H](O)COP(=O)([O-])OCC[N+](C)(C)C
- a 1-organyl-2-acetyl-sn-glycero-3-phospholipid (MNXM741623; chebi:685), C5H8O7P*2, charge -1, SMILES [*]OC[C@H](COP(=O)([O-])O[*])OC(C)=O
- Alkyl-acetyl-glycero-phosphocholines (MNXM491190; seedM:cpd22340), C11H23NO7P*, charge 0, SMILES [*]COC[C@H](COP(=O)([O-])OCC[N+](C)(C)C)OC(C)=O
- a 1-organyl-2-lyso-sn-glycero-3-phospholipid (MNXM739314; chebi:76590), C3H6O6P*2, charge -1, SMILES [*]OC[C@@H](O)COP(=O)([O-])O[*]
EC numbers: 2.3.1.149 (platelet-activating factor acetyltransferase)

The same reaction in each source database:
- ModelSEED rxn17460 (1-alkyl-2-acyl-sn-glycero-3-phosphocholine:1-organyl-2-lyso-sn-glycero-3-phospholipid acetyltransferase; 2.3.1.149-RXN.c; PAF acetyltransferase; platelet-activating factor acetyltransferase): 1-RADYL-2-ACYL-SN-GLYCERO-3-PHOSPHOLIPID + Alkyl-acetyl-glycero-phosphocholines = 1-Radyl-2-acetyl-sn-glycero-3-phospholipid + 1-Alkyl-sn-glycero-3-phosphocholines
